ADA2: pathway-derived functional interactions
Reactome functional interaction network. Organism: Homo sapiens.

- ADA2 is acted on by [expression control] NFKB1.